Relations of Homo sapiens ZBTB11 in PhosphoSitePlus, through Pathway Commons

ZBTB11 has its phosphorylation controlled by CHEK1 [PMID 21851590, 23312004, 23749302, 25159151, 25850435].